EIF4EBP1
Type: protein
Organism: Homo sapiens
Identifier: Q13541
Protein name: Eukaryotic translation initiation factor 4E-binding protein 1

Curated causal relations that act on it:
1. BRDT (Bromodomain testis-specific protein) up-regulates the quantity of EIF4EBP1 by binding.
  Evidence (PMID 33125143; Homo sapiens): It was revealed that eIF4EBP1 interacted with BRDT, a novel interacting protein. In addition, the present study further demonstrated that BRDT inhibitors PLX51107 and INCB054329 blocked the progression of RCC cells, along with suppressing eIF4EBP1 and c‑myc expression.
2. CDK13 (Cyclin-dependent kinase 13) up-regulates the activity of EIF4EBP1 by phosphorylation at Thr46 (GGTLFSTtPGGTRII).
  Evidence (PMID 36882522; Homo sapiens, HCT-116 cell): CDK13 directly phosphorylates 4E-BP1 at Thr46 and eIF4B at Ser422; genetically or pharmacologically inhibiting CDK13 disrupts mRNA translation.
3. CyclinK/CDK13 (complex: CCNK, CDK13) up-regulates the activity of EIF4EBP1 by phosphorylation at Thr46 (GGTLFSTtPGGTRII).
  Evidence (PMID 36882522; Homo sapiens, HCT-116 cell): CDK13 directly phosphorylates 4E-BP1 at Thr46 and eIF4B at Ser422; genetically or pharmacologically inhibiting CDK13 disrupts mRNA translation.
4. PIM2 (Serine/threonine-protein kinase pim-2) up-regulates the activity of EIF4EBP1 by phosphorylation.
  Evidence (PMID 19290049; Homo sapiens): Further, PIM2 triggered phosphorylation of AKT and 4EBP1 (XREF_FIG) clearly demonstrating the activation of PI3K pathway.
5. MAPK14 (Mitogen-activated protein kinase 14) down-regulates EIF4EBP1 (indirect).
  Evidence (PMID 11777913; Homo sapiens): Phosphorylation of 4e-bp1 is mediated by the p38/msk1 pathway in response to uvb irradiation. In the present study we demonstrated that uvb induced 4e-bp1 phosphorylation at multiple sites, thr-36, thr-45, ser-64, and thr-69, leading to dissociation of 4e-bp1 from eif-4e. Uvb-induced phosphorylation of 4e-bp1 was blocked by p38 kinase inhibitors, pd169316 and sb202190, and msk1 inhibitor, h89, but not by mitogen-activated protein kinase kinase inhibitors, pd98059 or u0126.
6. KLHL25 (Kelch-like protein 25) destabilizes EIF4EBP1 by binding.
  Evidence (PMID 22578813; Homo sapiens, HEK-293 cell): We identified the KLHL25-CUL3 complex as the E3 ubiquitin ligase, which targets hypophosphorylated 4E-BP1. Thus, the activity of eIF4E is under homeostatic control via the regulation of the levels of its repressor protein 4E-BP1 through ubiquitination.
7. ATM (Serine-protein kinase ATM) down-regulates EIF4EBP1 by phosphorylation at Ser112 (KRAGGEEsQFEMDI).
  Evidence (PMID 11146653; Homo sapiens): Here we report that atm... phosphorylates 4e-bp1 at ser 111cells lacking atm kinase activity exhibit a significant decrease in the insulin-induced dissociation of 4e-bp1 from eif-4e.
8. CDK1 (Cyclin-dependent kinase 1) down-regulates the activity of EIF4EBP1 by phosphorylation at Thr70 (RNSPVTKtPPRDLPT).
  Evidence (PMID 11553333; Homo sapiens): Phosphorylation of 4e-bp1 is critical in causing its dissociation from eif-4e, leaving 4e available to form translationally active eif-4f complexes, switching on mrna translation. We show that the cyclin-dependent kinase, cdc2, phosphorylates 4e-bp1 at thr-70 and that phosphorylation of this site is permissive for ser-65 phosphorylation. Crucially, the increased phosphorylation of 4e-bp1 during mitosis results in its complete dissociation from eif-4e.
9. CSNK1E (Casein kinase I isoform epsilon) down-regulates EIF4EBP1 by phosphorylation at Thr41 (YSTTPGGtLFSTTPG), Thr50 (FSTTPGGtRIIYDRK).
  Evidence (PMID 24247720; Homo sapiens, breast cancer cell): Mechanistic investigations showed that ck1_ interacted with and phosphorylated 4e-bp1 at two novel sites t41 and t50, which were essential for 4e-bp1 inactivation along with increased mrna translation and cell proliferation.
10. CSNK2A1 (Casein kinase II subunit alpha) down-regulates EIF4EBP1 by phosphorylation at Ser112 (KRAGGEEsQFEMDI).
  Evidence (PMID 12588975; Homo sapiens): Phosphorylation at s112 directly affects binding of 4e-bp1 to eif4e without influencing phosphorylation of other sites.
11. CSNK2A2 (Casein kinase II subunit alpha') down-regulates the activity of EIF4EBP1 by phosphorylation at Ser112 (KRAGGEEsQFEMDI).
  Evidence (PMID 9806882; Homo sapiens, HEK-293 cell): The kinase is quite distinct from casein kinase 2, which also phosphorylates Ser-111 of 4E-BP1. The possible importance of these kinases in the phosphorylation of 4E-BP1 in fat cells is discussed. It is suggested that the phosphorylation of Ser-111 might be a priming event that facilitates the subsequent phosphorylation of Thr-36, Thr-45, Ser-64 and Thr69 by a rapamycin-sensitive process that initiates the dissociation of 4E-BP1 from eIF4E and hence the formation of the eIF4F complex.
12. GSK3B (Glycogen synthase kinase-3 beta) down-regulates the activity of EIF4EBP1 by phosphorylation at Thr46 (GGTLFSTtPGGTRII), Thr37 (PPGDYSTtPGGTLFS).
  Evidence (PMID 23584478; Homo sapiens): Glycogen synthase kinase-3_ positively regulates protein synthesis and cell proliferation through the regulation of translation initiation factor 4E-binding protein 1We found that GSK-3_ phosphorylates and inactivates 4E-BP1, thereby increasing eIF4E-dependent protein synthesis.
  Evidence (PMID 18701453; Homo sapiens, kidney): We found that gsk-3Beta phosphorylates and inactivates 4e-bp1, thereby increasing eif4e-dependent protein synthesis. upon stimulation, 4e-bp1 is phosphorylated on several threonine and serine residues, including thr-37/46 (36). This results in dissolution of the complex, freeing eif4e to bind with mrna cap to promote translation initiation.
13. MAPK1 (Mitogen-activated protein kinase 1) down-regulates the activity of EIF4EBP1 by phosphorylation at Ser65 (FLMECRNsPVTKTPP), Thr46 (GGTLFSTtPGGTRII), Thr37 (PPGDYSTtPGGTLFS), Ser83 (PTIPGVTsPSSDEPP), Thr70 (RNSPVTKtPPRDLPT).
  Evidence (PMID 11691836; Homo sapiens, HEK-293 cell): The 4E-BPs inhibit translation in a reversible manner. Hypophosphorylated 4E-BPs interact avidly with eIF4E, whereas 4E-BP hyperphosphorylation, elicited by stimulation of cells with hormones, cytokines, or growth factors, results in an abrogation of eIF4E-binding activity. These results are at variance with reports that have characterized the 4E-BP1/eIF4E interaction utilizing recombinant 4E-BP1 proteins phosphorylated in vitro with ERK, and harboring alanine substitutions at Thr 37, Thr 46, Thr 70, and Ser 83  phosphorylation of either Thr 46 or Ser 65 was reported to result in a decrease in eIF4E binding
14. MAPK1 (Mitogen-activated protein kinase 1) down-regulates EIF4EBP1 by phosphorylation at Thr45 (PGGTLFStTPGGTRI).
  Evidence (PMID 11777913; Homo sapiens): Phosphorylation of 4e-bp1 is mediated by the p38/msk1 pathway in response to uvb irradiation. In the present study we demonstrated that uvb induced 4e-bp1 phosphorylation at multiple sites, thr-36, thr-45, ser-64, and thr-69, leading to dissociation of 4e-bp1 from eif-4e. Uvb-induced phosphorylation of 4e-bp1 was blocked by p38 kinase inhibitors, pd169316 and sb202190, and msk1 inhibitor, h89, but not by mitogen-activated protein kinase kinase inhibitors, pd98059 or u0126.
15. MAPK14 (Mitogen-activated protein kinase 14) down-regulates the activity of EIF4EBP1 by phosphorylation at Thr46 (GGTLFSTtPGGTRII), Ser65 (FLMECRNsPVTKTPP), Thr37 (PPGDYSTtPGGTLFS).
  Evidence (PMID 11777913; Homo sapiens, JB6 Cl41 cell): 4E-BP1 Is Phosphorylated in Vitro by Active p38 Kinase. In the present study we demonstrated that UVB induced 4E-BP1 phosphorylation at multiple sites, Thr-36, Thr-45, Ser-64, and Thr-69, leading to dissociation of 4E-BP1 from eIF-4E.
16. MTOR (Serine/threonine-protein kinase mTOR) down-regulates the activity of EIF4EBP1 by phosphorylation at Thr36 (LPPGDYStTPGGTLF), Ser65 (FLMECRNsPVTKTPP), Thr70 (RNSPVTKtPPRDLPT), Thr45 (PGGTLFStTPGGTRI), Ser83 (PTIPGVTsPSSDEPP), Thr37 (PPGDYSTtPGGTLFS), Thr46 (GGTLFSTtPGGTRII); acting in mTORC1; target in mTORC1.
  Evidence (PMID 9465032; Homo sapiens, HEK-293 cell): Mtorc1 promotes protein synthesis by phosphorylating the eukaryotic initiation factor 4e (eif4e)- binding protein 1 (4e-bp1) and the p70 ribosomal s6 kinase 1 (s6k1). Raft1 phosphorylation of 4e-bp1 on thr-36 and thr-45 blocks its association with the cap-binding protein, eif-4e,in vitro. in response to insulin and nutrients, mtorc1, consisting of mtor, raptor (regulatory-associated protein of mtor), and mlst8, is activated and phosphorylates eukaryotic initiation factor 4e-binding protein (4ebp) and p70 s6 kinase to promote protein synthesis and cell size.
  Evidence (PMID 12747827; Homo sapiens, HEK-293 cell): Here, we show that a functional TOS motif is required for 4E-BP1 to bind to raptor (a recently identified mTOR-interacting protein), for 4E-BP1 to be efficiently phosphorylated in vitro by themTOR/raptor complex, and for 4E-BP1 to be phosphorylated in vivo at all identified mTOR-regulated sites. mTOR/raptor regulated phosphorylation is necessary for 4E-BP's efficient release from the translational initiation factor eIF4E. We find that the TOS motif is absolutely required for efficient phosphorylation of 4E-BP1 at all the identified mTOR-regulated sites, namely, Thr37/46, Ser65, and Thr70 in vivo.
  Evidence (PMID 10942774; Homo sapiens): Mammalian target of rapamycin-dependent phosphorylation of phas-i in four (s/t)p sites detected by phospho-specific antibodies.
  Evidence (PMID 17510057; Homo sapiens, HEK-293 cell, adipocyte): In response to insulin and nutrients, mTORC1, consisting of mTOR, raptor (regulatory-associated protein of mTOR), and mLST8, is activated and phosphorylates eukaryotic initiation factor 4E-binding protein (4EBP) and p70 S6 kinase to promote protein synthesis and cell size.
  Evidence (PMID 20670887; Mus musculus, MEF cell): Specifically as part of mTORC1, mTOR directly phosphorylates the ribo- somal protein S6 kinases (S6K1 and S6K2) and the eukaryotic initiation factor 4E (eIF4E)-binding proteins (4E-BP1 and 4E-BP2), both of which control specific steps in the initiation of cap-dependent translation
  Evidence (PMID 9204908; Homo sapiens): MTOR phosphorylated PHAS-I on serine and threonine residues in vitro, and these modifications inhibited the binding of PHAS-I to eIF-4E.
  Evidence (PMID 10942774; Homo sapiens, HEK-293T cell): PHAS-I in adipocytes and HEK293 cells is phosphorylated in the following five sites, all of which conform to a (S/T)P motif (9, 10): Thr-36, Thr-45, Ser-64, Thr-69, and Ser-82. Thr-45 and Ser-64 flank the eIF4E-binding motif (7, 8), and phosphorylation of either site blocks eIF4E binding in vitro (10, 11). Insulin stimulates the phosphorylation of Thr-36, Thr-45, Ser-64, and Thr-69 in both fat cells and HEK293 cells, and incubating cells with rapamycin decreases the phosphorylation of these sites.Immunoprecipitated epitope-tagged mammalian target of rapamycin (mTOR) phosphorylated Thr-36/45. mTOR also phosphorylated Thr-69 and Ser-64 but only when purified immune complexes were incubated with the activating antibody, mTAb1.
  Evidence (PMID 23486913; Sus scrofa, trophectoderm): These results indicate that arg, leu, and gln act coordinately to stimulate proliferation of ptr cells through activation of the mtor-rps6k-rps6-eif4ebp1 signal transduction pathway. Specifically as part of mtorc1, mtor directly phosphorylates the ribosomal protein s6 kinases (s6k1 and s6k2) and the eukaryotic initiation factor 4e (eif4e)-binding proteins (4e-bp1 and 4e-bp2), both of which control specific steps in the initiation of cap-dependent translation
17. PRKCD (Protein kinase C delta type) down-regulates the activity of EIF4EBP1 by phosphorylation.
  Evidence (PMID 10698949; Homo sapiens): As shown for serum, phosphorylation of 4E-BP1 by PKCdelta inhibits the interaction between 4E-BP1 and eIF4E and stimulates cap-dependent translation. Here we demonstrate that protein kinase Cdelta (PKCdelta) associates with RAFT1 and that PKCdelta is required for the phosphorylation and inactivation of 4E-BP1.
18. RPS6KA5 (Ribosomal protein S6 kinase alpha-5) down-regulates the activity of EIF4EBP1 by phosphorylation at Thr45 (PGGTLFStTPGGTRI), Thr37 (PPGDYSTtPGGTLFS), Thr70 (RNSPVTKtPPRDLPT), Thr46 (GGTLFSTtPGGTRII), Ser65 (FLMECRNsPVTKTPP).
  Evidence (PMID 11777913; in vitro): Here, using mass spectrometry, we identify the serum-responsive, rapamycin-sensitive sites as Ser 65 and Thr 70.   Phosphorylation of Thr 37/Thr 46 is followed by Thr 70 phosphorylation, and Ser 65 is phosphorylated last. Finally, we show that phosphorylation of Ser 65 and Thr 70 alone is insufficient to block binding to eIF4E, indicating that a combination of phosphorylation events is necessary to dissociate 4E-BP1 from eIF4E.
  Evidence (PMID 12213813): In response to UV-B irradiation, the translation factor 4E-BP1 (eukaryotic initiation factor 4E [eIF4E]-binding protein 1) was phosphorylated at Thr36, Thr45, Ser64 and Thr69. Using either p38 MAPK inhibitors or the MSK inhibitor H89, UV-B-irradiation-induced phosphorylation was blocked [43]. 4E-BP1 binds to eIF4E in resting cells to prevent formation of a functional eIF4F complex, which is essential for cap-dependent initiation of translation. Phosphorylation of 4E-BP1 leads to dissociation from eIF4E
19. mTORC1 (complex: MTOR, RPTOR, DEPTOR, AKT1S1, MLST8) down-regulates the activity of EIF4EBP1 by phosphorylation at Thr36 (LPPGDYStTPGGTLF), Thr70 (RNSPVTKtPPRDLPT), Ser65 (FLMECRNsPVTKTPP), Thr37 (PPGDYSTtPGGTLFS), Thr46 (GGTLFSTtPGGTRII), Thr45 (PGGTLFStTPGGTRI).
  Evidence (PMID 9465032; Homo sapiens): Mtorc1 promotes protein synthesis by phosphorylating the eukaryotic initiation factor 4e (eif4e)- binding protein 1 (4e-bp1) and the p70 ribosomal s6 kinase 1 (s6k1). Raft1 phosphorylation of 4e-bp1 on thr-36 and thr-45 blocks its association with the cap-binding protein, eif-4e,in vitro. in response to insulin and nutrients, mtorc1, consisting of mtor, raptor (regulatory-associated protein of mtor), and mlst8, is activated and phosphorylates eukaryotic initiation factor 4e-binding protein (4ebp) and p70 s6 kinase to promote protein synthesis and cell size.
  Evidence (PMID 17510057; Cricetulus griseus): In response to insulin and nutrients, mTORC1, consisting of mTOR, raptor (regulatory-associated protein of mTOR), and mLST8, is activated and phosphorylates eukaryotic initiation factor 4E-binding protein (4EBP) and p70 S6 kinase to promote protein synthesis and cell size.
  Evidence (PMID 12747827; Homo sapiens): Phosphorylated on serine and threonine residues in response to insulin, egf and pdgf. Phosphorylation at thr-37, thr-46, ser-65 and thr-70, corresponding to the hyperphosphorylated form, is regulated by mtorc1 and abolishes binding to eif4e.
  Evidence (PMID 23486913; Homo sapiens): These results indicate that arg, leu, and gln act coordinately to stimulate proliferation of ptr cells through activation of the mtor-rps6k-rps6-eif4ebp1 signal transduction pathway. Specifically as part of mtorc1, mtor directly phosphorylates the ribosomal protein s6 kinases (s6k1 and s6k2) and the eukaryotic initiation factor 4e (eif4e)-binding proteins (4e-bp1 and 4e-bp2), both of which control specific steps in the initiation of cap-dependent translation
  Evidence (PMID 20670887; Mus musculus, MEF cell): Specifically as part of mTORC1, mTOR directly phosphorylates the ribosomal protein S6 kinases (S6K1 and S6K2) and the eukaryotic initiation factor 4E (eIF4E)-binding proteins (4E-BP1 and 4E-BP2)phosphorylation of the 4E-BPs leads to their inhibition and release from eIF4E at the 5_ cap of mRNAs
  Evidence (PMID 10942774; Homo sapiens, HEK-293 cell): Mammalian target of rapamycin-dependent phosphorylation of phas-i in four (s/t)p sites detected by phospho-specific antibodies.
  Evidence (PMID 12747827; Homo sapiens, HEK-293 cell): Our data demonstrate that the TOS motif functions as a docking site for the mTOR/raptor complex, which is required for multisite phosphorylation of 4E-BP1, eIF4E release from 4E-BP1, and cell growth.
20. Cullin 3-RBX1-Skp1 (complex: RBX1, SKP1, CUL3) destabilizes EIF4EBP1 by polyubiquitination.
  Evidence (PMID 22578813; Homo sapiens, HEK-293 cell): We identified the KLHL25-CUL3 complex as the E3 ubiquitin ligase, which targets hypophosphorylated 4E-BP1. Thus, the activity of eIF4E is under homeostatic control via the regulation of the levels of its repressor protein 4E-BP1 through ubiquitination.